Signaling with Wnt (Xenopus) ( Xenopus axis formation Wnt signaling pathway Diagram )

Organism: Xenopus laevis
Source: INOH (Pathway Commons 12) P250

Contains the pathways:
- Stabilization and accumulation of cytoplasmic beta-catenin (Xenopus) ( Xenopus axis formation Wnt signaling pathway Diagram ) (followed by: )

PMID: 15473860

Steps, following the curated links (steps without a link are placed after those that make their inputs):

1. Translocation
Reaction: beta-catenin (ctnnb1.L) [cytosol] => beta-catenin (ctnnb1.L) [nucleus]
PMID: 15473860
Followed by: step 2, step 6

2. Binding
Reaction: TCF + beta-catenin (ctnnb1.L) + Smad4 => beta-catenin:TCF:Smad4 {form 2}
Location: nucleus
Where:
  TCF: family of Homo sapiens TCF7, LEF1, TCF7L2, TCF7L1; Xenopus laevis tcf7l1.L
  Smad4: any of SMAD4
  beta-catenin:TCF:Smad4 {form 2} = complex of Smad4, TCF, beta-catenin (ctnnb1.L)
PMID: 10693808, 10890911
Followed by: step 3

3. Binding
Reaction: Xtwn gene + beta-catenin:TCF:Smad4 {form 2} => beta-catenin:TCF and DNA {form 2}
Location: nucleus
Where:
  Xtwn gene = complex of regulatory region of Xtwn gene (IMR_0001830), coding region of Xtwn gene (IMR_0001829)
  beta-catenin:TCF and DNA {form 2} = complex of beta-catenin:TCF:Smad4 {form 2}, Xtwn gene
PMID: 10693808, 10890911
Followed by: step 4

4. Transcription
Template: coding region of Xtwn gene (IMR_0001829)
Product: transcript of Xtwn gene (IGS_0000037) (RNA)
Location: nucleus
PMID: 10693808, 10890911

5. Dissociation
Reaction: XGrg-4:XTcf-3 => XTcf-3 (tcf7l1.L) + XGrg-4 (tle4.S)
Location: nucleus
Where:
  XGrg-4:XTcf-3 = complex of XTcf-3 (tcf7l1.L), XGrg-4 (tle4.S)
PMID: 15473860
Follows, from another pathway: Signaling without Wnt (Xenopus) ( Xenopus axis formation Wnt signaling pathway Diagram )
Followed by: step 6

6. Binding
Reaction: beta-catenin (ctnnb1.L) + XTcf-3 (tcf7l1.L) => beta-catenin:XTcf-3
Location: nucleus
Where:
  beta-catenin:XTcf-3 = complex of beta-catenin (ctnnb1.L), XTcf-3 (tcf7l1.L)
PMID: 8756721, 9407023
Followed by: step 7

7. Binding
Reaction: beta-catenin:XTcf-3 + Siamois gene => beta-catenin:XTcf-3 and DNA
Location: nucleus
Where:
  Siamois gene = complex of coding region of Siamois (IMR_0001829) (DNA), promoter of Siamois (IMR_0001830) (DNA)
  beta-catenin:XTcf-3 and DNA = complex of beta-catenin:XTcf-3, Siamois gene
PMID: 9308964, 9407023
Followed by: step 9, step 8

8. Binding
Reaction: CBP + beta-catenin (ctnnb1.L) => CBP:beta-catenin {form 1}
Location: nucleus
Where:
  CBP: any of EP300, CREBBP
  CBP:beta-catenin {form 1} = complex of CBP, beta-catenin (ctnnb1.L)
PMID: 10775268, 10769018, 15473860

9. Transcription
Template: coding region of Siamois (IMR_0001829) (DNA)
Product: transcript (IGS_0000037) (RNA)
Location: nucleus
PMID: 9308964, 9407023

10. Binding
Reaction: XWnt-8 (wnt8a.L) {palmitoylated} [extracellular region] + Frizzled [plasma membrane (integral to plasma membrane)] + LRP5/6 [plasma membrane (integral to plasma membrane)] => X-Wnt-8:Frizzled:LRP5/6 [plasma membrane]
Where:
  Frizzled: any of FZD9, FZD7, FZD1, FZD8, FZD2, FZD10, FZD5, FZD4, FZD3, FZD6
  LRP5/6: any of LRP6, LRP5
  X-Wnt-8:Frizzled:LRP5/6 = complex of XWnt-8 (wnt8a.L) {palmitoylated}, Frizzled, LRP5/6
PMID: 15473860, 11029007

Participating genes (sub-pathways included) (10): apc.L, axin1.L, csnk1e.L, ctnnb1.L, dvl2.L, frat2.S, gsk3b.L, tcf7l1.L, tle4.S, wnt8a.L
Homo sapiens genes: CREBBP, EP300, FZD1, FZD10, FZD2, FZD3, FZD4, FZD5, FZD6, FZD7, FZD8, FZD9, IGS_0000037, IMR_0001829, IMR_0001830, LEF1, LRP5, LRP6, SMAD4, TCF7, TCF7L1, TCF7L2